Pathway figure: Janus Face of IL-33 Signaling in Tumor Development and Immune Escape
Paper: The Janus Face of IL-33 Signaling in Tumor Development and Immune Escape. Mi-Ran Choi, et al. Cancers (Basel). 2021 Jul;13(13):3281. PMC8268428, F2
Text mining of the figure suggests these Homo sapiens genes: IL33, TAM, CDK2, BAX, ST2, IRAK1, MYD88, TRAF6, IRAK4, SIGIRR, AREG
Text mining of the figure suggests these Mus musculus genes: Tme, Cdk2, Bax, Irak1, Myd88, Traf6, Irak4, Sigirr, Areg

Caption: The regulation of IL-33/ST2 signaling pathway. Newly synthesized full-length IL-33 remains bound to chromatin or NF-kB in the nucleus and probably acts as a suppressive nuclear factor. Upon necrosis-inducing stimuli, such as tissue damage, environmental stress, and pathogen infection, IL-33 is released to the extracellular space. The released full-length form is either retained or cleaved to produce a mature, short-form by pro-inflammatory proteases derived from mast cells and neutrophils. The full length or mature form of IL-33 binds to its receptor ST2, allowing the dimerization with the co-receptor, IL-1RAcP. This cluster recruits intracellular adaptor molecules, MyD88, IRAK1, IRAK4, and TRAF6, leading to the activation of NF-κB and MAPKs, p38, JNK, and ERK. Notably, the IL-33/ST2 axis can be negatively regulated by several distinct mechanisms. During apoptotic cell death, IL-33 is cleaved by activated apoptotic caspases. After its release, IL-33 is blocked to bind to ST2 by oxidation at cysteine residues or by binding to sST2 that functions as a decoy receptor, therefore, abrogating IL-33/ST2 signaling. An alternative mechanism involves sequential phosphorylation of ST2, its internalization, ubiquitination followed by proteasome-mediated degradation. Additionally, the TIR domain of SIGIRR, a negative regulator, interacts with ST2 and forms a receptor complex, inhibiting the IL-33/ST2 signaling pathway. Overall, the biological consequence of IL-33/ST2 signaling on tumorigenesis and cancer treatment is complex and dictated by the site of expression, local concentration, and distribution of different IL-33 isoforms and their receptors (ST2L and sST) together with the main types of responsive cells in both autocrine and paracrine manners in the TME.
